C1b-C4a:N1a+*-*+O4a:C2b-C2b
KEGG reaction class RC03583 (atom-type changes at the reaction centre, the different atoms and the matched atoms)

[Substrate-product pairs]
  (2E,5S,6E,8E,10E)-5-Hydroxydodeca-2,6,8,10-tetraenal / (2E,5S,6E,8E,10E)-1-Aminododeca-2,6,8,10-tetraen-5-ol

[Reactions]
  (2E,5S,6E,8E,10E)-1-Aminododeca-2,6,8,10-tetraen-5-ol + Pyruvate <=> (2E,5S,6E,8E,10E)-5-Hydroxydodeca-2,6,8,10-tetraenal + L-Alanine (R12343)

[Orthologs]
  5-hydroxydodecatetraenal 1-aminotransferase [EC:2.6.1.115] (K23397)
